8-acenaphthen-1-yl-1-phenyl-1,3,8-triazaspiro(4.5)decan-4-one
organism not stated, Comparative Toxicogenomics Database, MeSH C121726

Interactions in context:
- 8-acenaphthen-1-yl-1-phenyl-1,3,8-triazaspiro(4.5)decan-4-one binds to and results in increased activity of OPRL1 protein (PMID 12122313)
